Reaction: 1-phenylpropan-2-amine + a reduced flavin + O2 = 4-(2-aminopropyl)phenol + an oxidized flavin + H2O
Not balanced or not checked.

The same reaction in each source database:
- MetaCyc: amphetamine + a reduced [NADPH-hemoprotein reductase] + dioxygen => 4-hydroxyamphetamine + an oxidized [NADPH-hemoprotein reductase] + H2O

Names: unspecific monooxygenase
EC numbers: 1.14.14.1 (unspecific monooxygenase)
Source identifiers: MetaCyc RXN66-600
MetaNetX MNXR165357
